Pathway figure: Canonical Wnt Pathway and Inhibitors of the Wnt/beta-Catenin Signaling Pathway
Paper: Targeting the Wnt/beta-catenin Pathway in Cancer: Update on Effectors and Inhibitors. Nithya Krishnamurthy, et al. Cancer Treat Rev. ;62:50-60. PMC5745276, F2a
Text mining of the figure suggests these Homo sapiens genes: DVL3, WNT16, DVL1, DVL2, FZD9, WNT4, WNT1, WNT2, TNIK, CHKA, FZD7, FZD8, WNT10B, WNT11, FZD4, FZD10, FZD2, OPN1LW, WNT9A, FZD6, WNT8A, WNT8B, CTNNB1, WNT3, WNT5A, WNT2B, WNT5B, WNT7A, WNT7B, AXIN2, WNT10A, WNT6, WNT9B, AXIN1, FZD5, FZD1, WNT3A, FZD3, APC

Caption: Canonical Wnt Pathway and Inhibitors of the Wnt/beta-Catenin Signaling Pathway schematic representation of the Canonical Wnt Pathway and pharmacologic inhibitors of the Wnt/beta-catenin signaling pathway.
